CTP biosynthesis via salvage pathway in Salmonella schwarzengrund (strain CVM19633)

Class: Pyrimidine metabolism

Sub-pathway: CTP from cytidine
Step 1 of 3: Uridine kinase, gene udk (SeSA_A2356), UniProt B4TNH9, EC 2.7.1.48
  uridine + ATP = UMP + ADP + H(+) [RHEA:16825]
  cytidine + ATP = CMP + ADP + H(+) [RHEA:24674]
  Location: Cytoplasm
  Evidence for the pathway: by sequence model
